Signaling in Macrophage Activation (SBML model, repository sybila/biodivine-boolean-models) (part 4 of 4)

Publication: PMID 18433497

BACKGROUND: The complex yet flexible cellular response to pathogens is orchestrated by the interaction of multiple signalling and metabolic pathways. The molecular regulation of this response has been studied in great detail but comprehensive and unambiguous diagrams describing these events are generally unavailable. Four key signalling cascades triggered early-on in the innate immune response are the toll-like receptor, interferon, NF-kappaB and apoptotic pathways, which co-operate to defend cells against a given pathogen. However, these pathways are commonly viewed as separate entities rather than an integrated network of molecular interactions. RESULTS: Here we describe the construction of a logically represented pathway diagram which attempts to integrate these four pathways central to innate immunity using a modified version of the Edinburgh Pathway Notation. The pathway map is available in a number of electronic formats and editing is supported by yEd graph editor software. CONCLUSION: The map presents a powerful visual aid for interpreting the available pathway interaction knowledge and underscores the valuable contribution well constructed pathway diagrams make to communicating large amounts of molecular interaction data. Furthermore, we discuss issues with the limitations and scalability of pathways presented in this fashion, explore options for automated layout of large pathway networks and demonstrate how such maps can aid the interpretation of functional studies.

- TICAM2 [cytosol]: level 1 if S_232 = 1; otherwise 0
   inputs: External_Activator [extracellular] (activates)
- IRF9 [cytosol]: level 1 if S_232 = 1; otherwise 0
   inputs: External_Activator [extracellular] (activates)
- PRKCZ [cytosol]: level 1 if S_232 = 1; otherwise 0
   inputs: External_Activator [extracellular] (activates)
- RIPK1gene [cytosol]: level 1 if S_242 = 1; otherwise 0
   inputs: IRF5_IRF5nucleus [cytosol] (activates)
- CYBBgene [cytosol]: level 1 if S_54 = 1 and S_235 = 1; otherwise 0
   inputs: SPI1 [cytosol] (activates), IRF8 [cytosol] (activates)
- SP100gene [cytosol]: level 1 if S_242 = 1; otherwise 0
   inputs: IRF5_IRF5nucleus [cytosol] (activates)
- IRAK2 [cytosol]: level 1 if S_232 = 1; otherwise 0
   inputs: External_Activator [extracellular] (activates)
- Triacyl_Lipopeptides [cytosol]: level 1 if S_237 = 1; otherwise 0
   inputs: Bacteria [extracellular] (activates)
- IRF5 [cytosol]: level 1 if S_80 = 1 or S_162 = 1 or S_45 = 1; otherwise 0
   inputs: TLR9_MYD88_TRAF6_IRF5 [cytosol] (activates), Virus [extracellular] (activates), TLR7_MYD88_TRAF6_IRF5 [cytosol] (activates)
- CASP7nucleus [cytosol]: level 1 if S_165 = 1; otherwise 0
   inputs: CASP7cytoplasm [cytosol] (activates)
- FAS [cytosol]: level 1 if S_232 = 1; otherwise 0
   inputs: External_Activator [extracellular] (activates)
- IKBKE_TBK1 [cytosol]: level 1 if S_5 = 1 and S_14 = 1 and S_255 = 1; otherwise 0
   inputs: TLR4_TICAM1_TICAM2 [cytosol] (activates), TBK1 [cytosol] (activates), IKBKE [cytosol] (activates)
- TNFRSF17 [cytosol]: level 1 if S_232 = 1; otherwise 0
   inputs: External_Activator [extracellular] (activates)
- BCL3_NFKB2p52_NFKB2p52 [cytosol]: level 1 if S_163 = 1 and S_38 = 1; otherwise 0
   inputs: NFKB2p52_NFKB2p52nucleus [cytosol] (activates), BCL3 [cytosol] (activates)
- CBP [cytosol]: level 1 if S_260 = 1 and S_109 = 1; otherwise 0
   inputs: EP300 [cytosol] (activates), CREBBP [cytosol] (activates)
- OAS1gene [cytosol]: level 1 if S_115 = 1 or S_36 = 1 or S_242 = 1 or S_54 = 1; otherwise 0
   inputs: IRF5_IRF5nucleus [cytosol] (activates), ISGF3nucleus [cytosol] (activates), IRF8 [cytosol] (activates), IRF1_IRF1nucleus [cytosol] (activates)
- IFNA_IFNA [cytosol]: level 1 if S_199 = 1; otherwise 0
   inputs: IFNA [extracellular] (activates)
- NFKB2p52_RELBnucleus [cytosol]: level 1 if S_100 = 1; otherwise 0
   inputs: NFKB2p52_RELBcytoplasm [cytosol] (activates)
- NFKB2p100 [cytosol]: level 1 if S_232 = 1; otherwise 0
   inputs: External_Activator [extracellular] (activates)
- ATF2 [cytosol]: level 1 if S_232 = 1; otherwise 0
   inputs: External_Activator [extracellular] (activates)
- IDFFA [cytosol]: level 1 if S_294 = 1 and S_8 = 1; otherwise 0
   inputs: CASP3nucleus [cytosol] (activates), DFFA [cytosol] (activates)
- dsRNA [cytosol]: level 1 if S_80 = 1; otherwise 0
   inputs: Virus [extracellular] (activates)
- BCL2A1 [cytosol]: level 1 if S_301 = 1; otherwise 0
   inputs: RELAp65_NFBK1p50nucleus [cytosol] (activates)
- DIABLOmitochondria [cytosol]: level 1 if S_107 = 1; otherwise 0
   inputs: Mitochondrial_Activator [extracellular] (activates)
- BID [cytosol]: level 1 if S_232 = 1; otherwise 0
   inputs: External_Activator [extracellular] (activates)
- TLR5_MYD88_IRAK1_IRAK4 [cytosol]: level 1 if S_172 = 1 and S_71 = 1 and S_50 = 1 and S_314 = 1; otherwise 0
   inputs: IRAK1 [cytosol] (activates), IRAK4 [cytosol] (activates), TLR5_TLR5 [cytosol] (activates), MYD88 [cytosol] (activates)
- TLR9_MYD88_TRAF6_IRF5 [cytosol]: level 1 if S_130 = 1 and S_116 = 1 and S_314 = 1 and not (S_140 = 1); otherwise 0
   inputs: IRF5 [cytosol] (inhibits), TRAF6 [cytosol] (activates), MYD88 [cytosol] (activates), TLR9_TLR9 [cytosol] (activates)
- BCL3 [cytosol]: level 1 if S_232 = 1; otherwise 0
   inputs: External_Activator [extracellular] (activates)
- TLR3_TICAM1_TICAM2_TBK1 [cytosol]: level 1 if S_58 = 1 and S_14 = 1; otherwise 0
   inputs: TLR3_TICAM1_TICAM2 [cytosol] (activates), TBK1 [cytosol] (activates)
- CASP7cytoplasm [cytosol]: level 1 if S_320 = 1 and (S_97 = 1 or S_86 = 1 or S_271 = 1); otherwise 0
   inputs: Apoptosome [cytosol] (activates), BIRC4cytoplasm [cytosol] (inhibits), CASP8 [cytosol] (activates), ProCASP7 [cytosol] (activates), CASP10 [cytosol] (activates)
- STAT1_STAT1_IRF9cytoplasm [cytosol]: level 1 if S_41 = 1 and S_132 = 1; otherwise 0
   inputs: STAT1 [cytosol] (activates), IRF9 [cytosol] (activates)
- PLSCR1gene [cytosol]: level 1 if S_242 = 1; otherwise 0
   inputs: IRF5_IRF5nucleus [cytosol] (activates)
- BCL2 [cytosol]: level 1 if S_107 = 1; otherwise 0
   inputs: Mitochondrial_Activator [extracellular] (activates)
- LPS [cytosol]: level 1 if S_237 = 1; otherwise 0
   inputs: Bacteria [extracellular] (activates)
- TNFRSF1A [cytosol]: level 1 if S_232 = 1; otherwise 0
   inputs: External_Activator [extracellular] (activates)
- TLR5_TLR5 [cytosol]: level 1 if S_53 = 1 and S_270 = 1; otherwise 0
   inputs: TLR5 [cytosol] (activates), Flagellin [cytosol] (activates)
- MDM2gene [cytosol]: level 1 if S_56 = 1; otherwise 0
   inputs: TP53nucleus [cytosol] (activates)
- IRF3_IRF3cytoplasm [cytosol]: level 1 if S_101 = 1; otherwise 0
   inputs: IRF3 [cytosol] (activates)
- HTRA2cytoplasm [cytosol]: level 1 if S_103 = 1 and S_281 = 1; otherwise 0
   inputs: HTRA2mitochondria [cytosol] (activates), tBID [cytosol] (activates)
- CASP6cytoplasm [cytosol]: level 1 if S_268 = 1 and S_296 = 1; otherwise 0
   inputs: CASP9 [cytosol] (activates), ProCASP6 [cytosol] (activates)
- CYCSmytochondria [cytosol]: level 1 if S_107 = 1; otherwise 0
   inputs: Mitochondrial_Activator [extracellular] (activates)
- CASP4 [cytosol]: level 1 if S_184 = 1; otherwise 0
   inputs: ProCASP4 [cytosol] (activates)
- DNA_Fragmentation [cytosol]: level 1 if S_119 = 1 or S_156 = 1; otherwise 0
   inputs: IDFFA [cytosol] (activates), Fragmented_DNAnucleus [cytosol] (activates)
- HLA_Bgene [cytosol]: level 1 if S_54 = 1; otherwise 0
   inputs: IRF2 [cytosol] (inhibits), IRF8 [cytosol] (activates)
- CASP3gene [cytosol]: level 1 if S_242 = 1 or S_297 = 1; otherwise 0
   inputs: IRF5_IRF5nucleus [cytosol] (activates), CASP3cytoplasm [cytosol] (activates)
- GAS2 [cytosol]: level 1 if S_232 = 1; otherwise 0
   inputs: External_Activator [extracellular] (activates)
- ProCASP4 [cytosol]: level 1 if S_232 = 1; otherwise 0
   inputs: External_Activator [extracellular] (activates)
- IRF5_IRF7cytoplasm [cytosol]: level 1 if S_140 = 1; otherwise 0
   inputs: IRF5 [cytosol] (activates)
- MAP3K14 [cytosol]: level 1 if S_15 = 1 or S_26 = 1 or S_34 = 1; otherwise 0
   inputs: TNFSF13B_TNFRSF17_TRAF5 [cytosol] (activates), TNF_TNFRSF1B_TRAF2 [cytosol] (activates), CD40_CD40LG_TRAF3 [cytosol] (activates)
- IRF1_IRF1cytoplasm [cytosol]: level 1 if S_225 = 1; otherwise 0
   inputs: IRF1cytoplasm [cytosol] (activates)
- NFKBIA_RELAp65_NFKB1p50 [cytosol]: level 1 if S_213 = 1 and S_118 = 1 and S_196 = 1 and S_276 = 1 or S_78 = 1 and S_118 = 1 and S_196 = 1 and S_276 = 1; otherwise 0
   inputs: RELA_p65 [cytosol] (activates), NFKBIA [cytosol] (activates), NFKB1_p50 [cytosol] (activates), TNF_IKBKG_Complex [cytosol] (activates), IKBKG_CHUK_IKBKB [cytosol] (activates)
- cLMNA [cytosol]: level 1 if S_121 = 1 and S_90 = 1; otherwise 0
   inputs: CASP6nucleus [cytosol] (activates), LMNA [cytosol] (activates)
- NFKB2p100_RELB_Ub [cytosol]: level 1 if S_274 = 1 and S_52 = 1; otherwise 0
   inputs: NFKB2p100_RELBcytoplasm [cytosol] (activates), Ub [cytosol] (activates)
- PRKRAgene [cytosol]: level 1 if S_242 = 1; otherwise 0
   inputs: IRF5_IRF5nucleus [cytosol] (activates)
- JAK1 [cytosol]: level 1 if S_232 = 1; otherwise 0
   inputs: External_Activator [extracellular] (activates)
- ProCASP1 [cytosol]: level 1 if S_232 = 1; otherwise 0
   inputs: External_Activator [extracellular] (activates)
- Diacyl_Lipopeptides [cytosol]: level 1 if S_237 = 1; otherwise 0
   inputs: Bacteria [extracellular] (activates)
- FASLG_FAS [cytosol]: level 1 if S_277 = 1 and S_143 = 1; otherwise 0
   inputs: FAS [cytosol] (activates), FASLG [extracellular] (activates)
- NFKBIA [cytosol]: level 1 if S_278 = 1 or S_188 = 1; otherwise 0
   inputs: Ub [cytosol] (inhibits), RELA_NFKB1_Activator [extracellular] (activates), NFKBIA_RELAp65_NFKB1p50 [cytosol] (activates)
- CASP2 [cytosol]: level 1 if S_236 = 1 and S_234 = 1; otherwise 0
   inputs: ProCASP2 [cytosol] (activates), Fragmented_DNAcytoplasm [cytosol] (activates)
- BCL2L1_BAD [cytosol]: level 1 if S_216 = 1 and S_27 = 1; otherwise 0
   inputs: BAD [cytosol] (activates), BCL2L1mitochondria [cytosol] (activates)
- EIF2S1 [cytosol]: level 1 if S_108 = 1; otherwise 0
   inputs: EIF2AK2gene [cytosol] (activates)
- TRAF3 [cytosol]: level 1 if S_232 = 1; otherwise 0
   inputs: External_Activator [extracellular] (activates)
- ILIB_IL1R1_MYD88_IRAK1_IRAK4 [cytosol]: level 1 if S_68 = 1 and S_71 = 1 and S_50 = 1 and S_314 = 1; otherwise 0
   inputs: IRAK1 [cytosol] (activates), ILIB_IL1R1 [cytosol] (activates), IRAK4 [cytosol] (activates), MYD88 [cytosol] (activates)
- CKII [cytosol]: level 1 if S_145 = 1; otherwise 0
   inputs: IRF1_IRF1_Activator [extracellular] (activates)
- FASLGgene [cytosol]: level 1 if S_56 = 1 or S_115 = 1; otherwise 0
   inputs: TP53nucleus [cytosol] (activates), IRF1_IRF1nucleus [cytosol] (activates)
- STAT1_STAT1cytoplasm [cytosol]: level 1 if S_41 = 1 and S_246 = 1; otherwise 0
   inputs: STAT1 [cytosol] (activates), PRKCD [cytosol] (activates)
- MAP3K7 [cytosol]: level 1 if S_232 = 1; otherwise 0
   inputs: External_Activator [extracellular] (activates)
- PKA [cytosol]: level 1 if S_145 = 1; otherwise 0
   inputs: IRF1_IRF1_Activator [extracellular] (activates)
- TRAF1gene [cytosol]: level 1 if S_301 = 1; otherwise 0
   inputs: RELAp65_NFBK1p50nucleus [cytosol] (activates)
- BAX [cytosol]: level 1 if S_107 = 1; otherwise 0
   inputs: Mitochondrial_Activator [extracellular] (activates)
- IRF3_IRF5cytoplasm [cytosol]: level 1 if S_140 = 1; otherwise 0
   inputs: IRF5 [cytosol] (activates)
- ILIB_IL1R1_MYD88_IRAK1_IRAK4_TRAF6 [cytosol]: level 1 if S_202 = 1 and S_116 = 1; otherwise 0
   inputs: TRAF6 [cytosol] (activates), ILIB_IL1R1_MYD88_IRAK1_IRAK4 [cytosol] (activates)
- SOCS3 [cytosol]: level 1 if S_232 = 1; otherwise 0
   inputs: External_Activator [extracellular] (activates)
- IKBKG_CHUK_IKBKB [cytosol]: level 1 if S_112 = 1 and S_312 = 1 and S_254 = 1 and S_111 = 1 or S_7 = 1 and S_312 = 1 and S_112 = 1 and S_111 = 1; otherwise 0
   inputs: CHUK [cytosol] (activates), IKBKG [cytosol] (activates), TLR3_TICAM1_TICAM2_RIPK1_RIPK3 [cytosol] (activates), MAP3K7IP1_MAP3K7IP2_MAP3K7 [cytosol] (activates), IKBKB [cytosol] (activates)
- CYCScytoplasm [cytosol]: level 1 if S_177 = 1 and (S_74 = 1 or S_103 = 1 or S_209 = 1); otherwise 0
   inputs: BAK1 [cytosol] (activates), tBID [cytosol] (activates), CYCSmytochondria [cytosol] (activates), BAX [cytosol] (activates)
- BCL2L1mitochondria [cytosol]: level 1 if S_107 = 1; otherwise 0
   inputs: Mitochondrial_Activator [extracellular] (activates)
- PARP [cytosol]: level 1 if S_232 = 1; otherwise 0
   inputs: External_Activator [extracellular] (activates)
- PTPN2 [cytosol]: level 1 if S_232 = 1; otherwise 0
   inputs: External_Activator [extracellular] (activates)
- PDCD8_HSPA1A [cytosol]: level 1 if S_245 = 1 and S_316 = 1; otherwise 0
   inputs: PDCD8cytoplasm [cytosol] (activates), HSPA1A [cytosol] (activates)
- NFKB2p100_NFKB2p100cytoplasm [cytosol]: level 1 if S_153 = 1 and S_213 = 1; otherwise 0
   inputs: NFKB2p100 [cytosol] (activates), IKBKG_CHUK_IKBKB [cytosol] (activates)
- ProCASP8 [cytosol]: level 1 if S_232 = 1; otherwise 0
   inputs: External_Activator [extracellular] (activates)
- BCL2L1gene [cytosol]: level 1 if S_301 = 1; otherwise 0
   inputs: RELAp65_NFBK1p50nucleus [cytosol] (activates)
- FAF1 [cytosol]: level 1 if S_232 = 1; otherwise 0
   inputs: External_Activator [extracellular] (activates)
- FASLG_FAS_FADD_FAF1_DAXX [cytosol]: level 1 if S_195 = 1 and S_248 = 1 and S_223 = 1 and S_253 = 1; otherwise 0
   inputs: FADD [cytosol] (activates), FAF1 [cytosol] (activates), DAXX [cytosol] (activates), FASLG_FAS [cytosol] (activates)
- IRF1cytoplasm [cytosol]: level 1 if S_49 = 1 or S_203 = 1 or S_207 = 1; otherwise 0
   inputs: CKII [cytosol] (activates), PKA [cytosol] (activates), PKC [cytosol] (activates)
- IRF3_IRF7cytoplasm [cytosol]: level 1 if S_101 = 1 and S_238 = 1; otherwise 0
   inputs: IRF7 [cytosol] (activates), IRF3 [cytosol] (activates)
- cGAS2 [cytosol]: level 1 if S_183 = 1 and S_8 = 1; otherwise 0
   inputs: CASP3nucleus [cytosol] (activates), GAS2 [cytosol] (activates)
- EIF2AK2cytoplasm [cytosol]: level 1 if S_157 = 1; otherwise 0
   inputs: dsRNA [cytosol] (activates)
- NFKB2p100_NFKB2p100_Ub [cytosol]: level 1 if S_220 = 1 and S_52 = 1; otherwise 0
   inputs: Ub [cytosol] (activates), NFKB2p100_NFKB2p100cytoplasm [cytosol] (activates)
- DNA [cytosol]: level 1 if S_232 = 1; otherwise 0
   inputs: External_Activator [extracellular] (activates)
- TLR9_MYD88_IRAK1_IRAK4_TRAF6 [cytosol]: level 1 if S_259 = 1 and S_116 = 1; otherwise 0
   inputs: TLR9_MYD88_IRAK1_IRAK4 [cytosol] (activates), TRAF6 [cytosol] (activates)
- IL1R1 [cytosol]: level 1 if S_232 = 1; otherwise 0
   inputs: External_Activator [extracellular] (activates)
- Fragmented_DNAcytoplasm [cytosol]: level 1 if S_180 = 1; otherwise 0
   inputs: DNA_Fragmentation [cytosol] (activates)
- SPI1 [cytosol]: level 1 if S_232 = 1; otherwise 0
   inputs: External_Activator [extracellular] (activates)
- ProCASP2 [cytosol]: level 1 if S_232 = 1; otherwise 0
   inputs: External_Activator [extracellular] (activates)
- IRF7 [cytosol]: level 1 if S_144 = 1; otherwise 0
   inputs: IKBKE_TBK1 [cytosol] (activates)
- IFNB1_IFNB1 [cytosol]: level 1 if S_46 = 1; otherwise 0
   inputs: IFNB1 [extracellular] (activates)
- ENDOGnucleus [cytosol]: level 1 if S_55 = 1; otherwise 0
   inputs: ENDOGcytoplasm [cytosol] (activates)
- STAT1_STAT1_IRF9nucleus [cytosol]: level 1 if S_166 = 1; otherwise 0
   inputs: STAT1_STAT1_IRF9cytoplasm [cytosol] (activates)
- IRF5_IRF5nucleus [cytosol]: level 1 if S_128 = 1; otherwise 0
   inputs: IRF5_IRF5cytoplasm [cytosol] (activates)
- TNF_TNFRSF1A [cytosol]: level 1 if S_92 = 1; otherwise 0
   inputs: TNF_BAG4_TNFRSF1A [cytosol] (activates)
- IER3gene [cytosol]: level 1 if S_301 = 1; otherwise 0
   inputs: RELAp65_NFBK1p50nucleus [cytosol] (activates)
- PDCD8cytoplasm [cytosol]: level 1 if S_103 = 1 and S_302 = 1; otherwise 0
   inputs: tBID [cytosol] (activates), PDCD8mitochondria [cytosol] (activates)
- PRKCD [cytosol]: level 1 if S_232 = 1; otherwise 0
   inputs: External_Activator [extracellular] (activates)
- TLR2 [cytosol]: level 1 if S_232 = 1; otherwise 0
   inputs: External_Activator [extracellular] (activates)
- FADD [cytosol]: level 1 if S_232 = 1; otherwise 0
   inputs: External_Activator [extracellular] (activates)
- TLR1_TLR2 [cytosol]: level 1 if S_139 = 1; otherwise 0
   inputs: Triacyl_Lipopeptides [cytosol] (activates)
- TLR2_TLR6_TOLLIP_MYD88_IRAK1_IRAK4 [cytosol]: level 1 if S_313 = 1 and S_71 = 1 and S_50 = 1 and S_84 = 1 and S_314 = 1; otherwise 0
   inputs: TLR2_TLR6 [cytosol] (activates), IRAK1 [cytosol] (activates), IRAK4 [cytosol] (activates), TOLLIP [cytosol] (activates), MYD88 [cytosol] (activates)
- IRF7_IRF7cytoplasm [cytosol]: level 1 if S_238 = 1; otherwise 0
   inputs: IRF7 [cytosol] (activates)
- TLR1_TLR2_TIRAP_MYD88_IRAK2_IRAK1_IRAK4_TRAF6 [cytosol]: level 1 if S_285 = 1 and S_116 = 1; otherwise 0
   inputs: TRAF6 [cytosol] (activates), TLR1_TLR2_TIRAP_MYD88_IRAK2_IRAK1_IRAK4 [cytosol] (activates)
- DAXX [cytosol]: level 1 if S_232 = 1; otherwise 0
   inputs: External_Activator [extracellular] (activates)
- MAP3K7IP1_MAP3K7IP2_MAP3K7 [cytosol]: level 1 if S_252 = 1 and S_124 = 1 and S_206 = 1 and S_300 = 1 or S_318 = 1 and S_124 = 1 and S_206 = 1 and S_300 = 1 or S_57 = 1 and S_124 = 1 and S_206 = 1 and S_300 = 1 or S_48 = 1 and S_124 = 1 and S_206 = 1 and S_300 = 1 or S_64 = 1 and S_124 = 1 and S_206 = 1 and S_300 = 1 or S_231 = 1 and S_124 = 1 and S_206 = 1 and S_300 = 1 or S_211 = 1 and S_124 = 1 and S_206 = 1 and S_300 = 1; otherwise 0
   inputs: MAP3K7IP2 [cytosol] (activates), TLR9_MYD88_IRAK1_IRAK4_TRAF6 [cytosol] (activates), TLR1_TLR2_TIRAP_MYD88_IRAK2_IRAK1_IRAK4_TRAF6 [cytosol] (activates), TLR3_TICAM1_TICAM2_TRAF6 [cytosol] (activates), TLR5_MYD88_IRAK1_IRAK4_TRAF6 [cytosol] (activates), TLR2_TLR6_TOLLIP_MYD88_IRAK1_IRAK4_TRAF6 [cytosol] (activates), TLR7_MYD88_IRAK1_IRAK4_TRAF6 [cytosol] (activates), MAP3K7 [cytosol] (activates), MAP3K7IP1 [cytosol] (activates), ILIB_IL1R1_MYD88_IRAK1_IRAK4_TRAF6 [cytosol] (activates)
- IKBKE [cytosol]: level 1 if S_232 = 1; otherwise 0
   inputs: External_Activator [extracellular] (activates)
- CXCL11gene [cytosol]: level 1 if S_242 = 1; otherwise 0
   inputs: IRF5_IRF5nucleus [cytosol] (activates)
- TLR3_TICAM1_TICAM2_RIPK1 [cytosol]: level 1 if S_58 = 1 and S_88 = 1; otherwise 0
   inputs: TLR3_TICAM1_TICAM2 [cytosol] (activates), RIPK1 [cytosol] (activates)
- TLR9_MYD88_IRAK1_IRAK4 [cytosol]: level 1 if S_130 = 1 and S_71 = 1 and S_50 = 1 and S_314 = 1; otherwise 0
   inputs: IRAK1 [cytosol] (activates), IRAK4 [cytosol] (activates), MYD88 [cytosol] (activates), TLR9_TLR9 [cytosol] (activates)
- EP300 [cytosol]: level 1 if S_232 = 1; otherwise 0
   inputs: External_Activator [extracellular] (activates)
- CHUK_CHUK [cytosol]: level 1 if S_312 = 1 and S_186 = 1; otherwise 0
   inputs: CHUK [cytosol] (activates), MAP3K14 [cytosol] (activates)
- RIPK3 [cytosol]: level 1 if S_232 = 1; otherwise 0
   inputs: External_Activator [extracellular] (activates)
- TAP1gene [cytosol]: level 1 if S_115 = 1 or S_309 = 1; otherwise 0
   inputs: IRF2 [cytosol] (activates), IRF1_IRF1nucleus [cytosol] (activates)
- TNFSF10_TNFRSF10A_FADD [cytosol]: level 1 if S_70 = 1 and S_248 = 1; otherwise 0
   inputs: TNFSF10_TNFRSF10A [cytosol] (activates), FADD [cytosol] (activates)
- SOD2gene [cytosol]: level 1 if S_301 = 1; otherwise 0
   inputs: RELAp65_NFBK1p50nucleus [cytosol] (activates)
- STAT1_STAT1nucleus_p1 [cytosol]: level 1 if S_205 = 1; otherwise 0
   inputs: STAT1_STAT1cytoplasm [cytosol] (activates)
- PDCD8nucleus [cytosol]: level 1 if S_245 = 1; otherwise 0
   inputs: PDCD8cytoplasm [cytosol] (activates)
- ProCASP6 [cytosol]: level 1 if S_257 = 1; otherwise 0
   inputs: CASP6_Activator [extracellular] (activates)
- CD40_CD40LG [cytosol]: level 1 if S_308 = 1 and S_141 = 1; otherwise 0
   inputs: CD40 [cytosol] (activates), CD40LG [extracellular] (activates)
- Flagellin [cytosol]: level 1 if S_237 = 1; otherwise 0
   inputs: Bacteria [extracellular] (activates)
- CASP10 [cytosol]: level 1 if S_12 = 1 and S_2 = 1; otherwise 0
   inputs: ProCASP10 [cytosol] (activates), TNF_TNFRSF1A_FADD_TRADD [cytosol] (activates)
- GBP1gene [cytosol]: level 1 if S_309 = 1 or S_115 = 1; otherwise 0
   inputs: IRF2 [cytosol] (activates), IRF1_IRF1nucleus [cytosol] (activates)
- ssRNA [cytosol]: level 1 if S_80 = 1; otherwise 0
   inputs: Virus [extracellular] (activates)
- NFKB2p100_RELBcytoplasm [cytosol]: level 1 if S_153 = 1 and S_261 = 1 and S_89 = 1; otherwise 0
   inputs: CHUK_CHUK [cytosol] (activates), NFKB2p100 [cytosol] (activates), RELB [cytosol] (activates)
- CCL5gene [cytosol]: level 1 if S_115 = 1; otherwise 0
   inputs: IRF1_IRF1nucleus [cytosol] (activates)
- NFKB1_p50 [cytosol]: level 1 if S_278 = 1; otherwise 0
   inputs: RELA_NFKB1_Activator [extracellular] (activates)
- PMAIPgene [cytosol]: level 1 if S_242 = 1; otherwise 0
   inputs: IRF5_IRF5nucleus [cytosol] (activates)
- TLR7_MYD88_IRAK1_IRAK4 [cytosol]: level 1 if S_18 = 1 and S_71 = 1 and S_50 = 1 and S_314 = 1; otherwise 0
   inputs: IRAK1 [cytosol] (activates), TLR7_TLR7 [cytosol] (activates), IRAK4 [cytosol] (activates), MYD88 [cytosol] (activates)
- HTRA2mitochondria [cytosol]: level 1 if S_107 = 1; otherwise 0
   inputs: Mitochondrial_Activator [extracellular] (activates)
- IFNAR [cytosol]: level 1 if S_46 = 1 and S_73 = 1 and S_47 = 1 and S_76 = 1 and S_192 = 1 or S_199 = 1 and S_73 = 1 and S_47 = 1 and S_76 = 1 and S_192 = 1; otherwise 0
   inputs: IFNAR2 [cytosol] (activates), IFNAR1 [cytosol] (activates), IFNA [extracellular] (activates), TYK2 [cytosol] (activates), IFNB1 [extracellular] (activates), JAK1 [cytosol] (activates)
- IPARP [cytosol]: level 1 if S_217 = 1 and (S_142 = 1 or S_8 = 1); otherwise 0
   inputs: CASP7nucleus [cytosol] (activates), CASP3nucleus [cytosol] (activates), PARP [cytosol] (activates)
- IFNAgene [cytosol]: level 1 if S_122 = 1 or S_242 = 1 or S_289 = 1 or S_36 = 1 or S_20 = 1 or S_115 = 1 or S_40 = 1 or S_241 = 1; otherwise 0
   inputs: IRF5_IRF5nucleus [cytosol] (activates), STAT1_STAT1_IRF9nucleus [cytosol] (activates), IRF2 [cytosol] (inhibits), IRF3_IRF7nucleus [cytosol] (activates), ISGF3nucleus [cytosol] (activates), IRF3_IRF5nucleus [cytosol] (activates), IRF3_IRF3nucleus [cytosol] (activates), IRF7_IRF7nucleus [cytosol] (activates), IRF1_IRF1nucleus [cytosol] (activates)
- TLR1_TLR2_TIRAP_MYD88_IRAK2_IRAK1_IRAK4 [cytosol]: level 1 if S_249 = 1 and S_71 = 1 and S_138 = 1 and S_50 = 1 and S_129 = 1 and S_314 = 1; otherwise 0
   inputs: TLR1_TLR2 [cytosol] (activates), IRAK1 [cytosol] (activates), IRAK2 [cytosol] (activates), IRAK4 [cytosol] (activates), TIRAP [cytosol] (activates), MYD88 [cytosol] (activates)
- IFNGR1 [cytosol]: level 1 if S_232 = 1; otherwise 0
   inputs: External_Activator [extracellular] (activates)
- Cell_Shrinkage [cytosol]: level 1 if S_189 = 1 or S_227 = 1; otherwise 0
   inputs: cLMNA [cytosol] (activates), cGAS2 [cytosol] (activates)
- TNF_TNFRSF1A_FADD_TRADD_TRAF2_RIPK1 [cytosol]: level 1 if S_2 = 1 and S_88 = 1 and S_91 = 1; otherwise 0
   inputs: RIPK1 [cytosol] (activates), TRAF2cytoplasm [cytosol] (activates), TNF_TNFRSF1A_FADD_TRADD [cytosol] (activates)
- IRF7_IRF7nucleus [cytosol]: level 1 if S_251 = 1; otherwise 0
   inputs: IRF7_IRF7cytoplasm [cytosol] (activates)
- G1P3gene [cytosol]: level 1 if S_54 = 1; otherwise 0
   inputs: IRF8 [cytosol] (activates)
- BIRC4cytoplasm [cytosol]: level 1 if not (S_6 = 1 or S_175 = 1); otherwise 0
   inputs: DIABLOcytoplasm [cytosol] (inhibits), HTRA2cytoplasm [cytosol] (inhibits)
- CFLARgene [cytosol]: level 1 if S_301 = 1; otherwise 0
   inputs: RELAp65_NFBK1p50nucleus [cytosol] (activates)
- NOS2Agene [cytosol]: level 1 if S_232 = 1; otherwise 0
   inputs: IRF2 [cytosol] (inhibits), External_Activator [extracellular] (activates)
- DFFA [cytosol]: level 1 if S_232 = 1; otherwise 0
   inputs: External_Activator [extracellular] (activates)
- TNFRSF10Bgene [cytosol]: level 1 if S_56 = 1; otherwise 0
   inputs: TP53nucleus [cytosol] (activates)
- CASP9 [cytosol]: level 1 if S_257 = 1; otherwise 0
   inputs: CASP6_Activator [extracellular] (activates)
- CASP3cytoplasm [cytosol]: level 1 if S_79 = 1 and (S_97 = 1 or S_86 = 1 or S_179 = 1); otherwise 0
   inputs: Apoptosome [cytosol] (activates), ProCASP3 [cytosol] (activates), BIRC4cytoplasm [cytosol] (inhibits), BIRC2 [cytosol] (inhibits), CASP8 [cytosol] (activates), CASP4 [cytosol] (activates)
- BCL2_BAX [cytosol]: level 1 if S_168 = 1 and S_209 = 1; otherwise 0
   inputs: BAX [cytosol] (activates), BCL2 [cytosol] (activates)
- CASP1 [cytosol]: level 1 if S_193 = 1 and S_179 = 1; otherwise 0
   inputs: ProCASP1 [cytosol] (activates), CASP4 [cytosol] (activates)
- MAP3K7IP1 [cytosol]: level 1 if S_232 = 1; otherwise 0
   inputs: External_Activator [extracellular] (activates)
- RELAp65_NFBK1p50nucleus [cytosol]: level 1 if S_16 = 1; otherwise 0
   inputs: RELAp65_NFKB1p50cytoplasm [cytosol] (activates)
- PDCD8mitochondria [cytosol]: level 1 if S_107 = 1; otherwise 0
   inputs: Mitochondrial_Activator [extracellular] (activates)
- BAG4 [cytosol]: level 1 if S_232 = 1 or S_92 = 1; otherwise 0
   inputs: TNF_BAG4_TNFRSF1A [cytosol] (activates), External_Activator [extracellular] (activates)
- IFIT1gene [cytosol]: level 1 if S_242 = 1; otherwise 0
   inputs: IRF5_IRF5nucleus [cytosol] (activates)
- BCL2A1gene [cytosol]: level 1 if S_301 = 1; otherwise 0
   inputs: RELAp65_NFBK1p50nucleus [cytosol] (activates)
- TNFRSF10A [cytosol]: level 1 if S_232 = 1; otherwise 0
   inputs: External_Activator [extracellular] (activates)
- EIF2AK2_PRKRA [cytosol]: level 1 if S_228 = 1 and S_4 = 1; otherwise 0
   inputs: PRKRA [cytosol] (activates), EIF2AK2cytoplasm [cytosol] (activates)
- CD40 [cytosol]: level 1 if S_232 = 1; otherwise 0
   inputs: External_Activator [extracellular] (activates)
- IRF2 [cytosol]: level 1 if S_170 = 1; otherwise 0
   inputs: IRF2_Activator [extracellular] (activates)
- ISGF3cytoplasm [cytosol]: level 1 if S_65 = 1 and S_132 = 1; otherwise 0
   inputs: STAT1_STAT2 [cytosol] (activates), IRF9 [cytosol] (activates)
- TRADD [cytosol]: level 1 if S_232 = 1; otherwise 0
   inputs: External_Activator [extracellular] (activates)
- CHUK [cytosol]: level 1 if S_232 = 1; otherwise 0
   inputs: External_Activator [extracellular] (activates)
- TLR2_TLR6 [cytosol]: level 1 if S_247 = 1 and S_194 = 1 and S_42 = 1; otherwise 0
   inputs: TLR2 [cytosol] (activates), Diacyl_Lipopeptides [cytosol] (activates), TLR6 [cytosol] (activates)
- MYD88 [cytosol]: level 1 if S_232 = 1; otherwise 0
   inputs: External_Activator [extracellular] (activates)
- STAT1gene [cytosol]: level 1 if S_115 = 1; otherwise 0
   inputs: IRF1_IRF1nucleus [cytosol] (activates)
- HSPA1A [cytosol]: level 1 if S_232 = 1; otherwise 0
   inputs: External_Activator [extracellular] (activates)
- STAT1_STAT1nucleus_p2 [cytosol]: level 1 if S_266 = 1; otherwise 0
   inputs: PTP [cytosol] (inhibits), STAT1_STAT1nucleus_p1 [cytosol] (activates)
- TLR3_TICAM1_TICAM2_TRAF6 [cytosol]: level 1 if S_58 = 1 and S_116 = 1; otherwise 0
   inputs: TLR3_TICAM1_TICAM2 [cytosol] (activates), TRAF6 [cytosol] (activates)
- IFNGR [cytosol]: level 1 if S_155 = 1 and S_286 = 1 and S_63 = 1 and S_113 = 1; otherwise 0
   inputs: PTPN2 [cytosol] (inhibits), IFNGR1 [cytosol] (activates), IFNGR2 [cytosol] (activates), SOCS3 [cytosol] (inhibits), SOCS1 [cytosol] (inhibits), JAK2 [cytosol] (activates), IFNG [extracellular] (activates)
- ProCASP7 [cytosol]: level 1 if S_43 = 1; otherwise 0
   inputs: CASP7_Activator [extracellular] (activates)
- IL1Bgene [cytosol]: level 1 if S_54 = 1 and S_235 = 1; otherwise 0
   inputs: SPI1 [cytosol] (activates), IRF8 [cytosol] (activates)